MIBiG BGC0000755: capsular polysaccharide

Organism: Avibacterium paragallinarum 221 (NCBI taxon 1278971)
Biosynthetic class: saccharide
Locus: FJ965541.1
Annotation: completeness unknown, quality questionable.

Compounds
- capsular polysaccharide

Genes, in cluster order
- acbE (ACY25506.1; 543 aa, + strand): AcbE
- acbD (ACY25507.1; 964 aa, + strand): AcbD. predicted role: biosynthetic, additional; domains Glycos_transf_2
- acbG (ACY25508.1; 171 aa, + strand): AcbG
- acbH (ACY25509.1; 112 aa, + strand): AcbH
- acbC (ACY25510.1; 390 aa, + strand): AcbC. predicted role: biosynthetic, additional
- acbB (ACY25511.1; 490 aa, + strand): AcbB. predicted role: biosynthetic, additional; domains Glycos_transf_2

References: PMID 20362405